Reaction: ADP-alpha-D-glucose = H(+) + ADP + Amylose
Mass and charge balanced.

The same reaction in each source database:
- ModelSEED: ADPglucose = ADP + Amylose

Names: ADP-glucose:1,4-alpha-D-glucan 4-alpha-D-glucosyltransferase; R06049; starch synthase; R_R02421_p
EC numbers: 2.4.1.21 (starch synthase)
Source identifiers: ModelSEED rxn15562, ModelSEED rxn31314
MetaNetX MNXR173449
